Text mining of the figure suggests these Homo sapiens genes: AKT1, FOXO1, TSC2, TSC1, RHEB

Caption: Under normal fed conditions, Insulin suppresses gluconeogenesis through Akt dependent pathways (boxed 1) which phosphorylate and retain Foxo1 in the cytoplasm. Insulin also suppresses (boxed 2) adipocyte lipolysis (boxed 5), thereby limiting the flow to liver of glycerol, which is a substrate along with lactate and amino acids for gluconeogenesis (boxed 3). According to this model, HFD/obesity mediates a primary effect to upregulate Foxo1 (boxed 6) and disrupt its suppression by insulin signaling to protein kinase Akt, causing increased glucose output. The resultant hyperglycemia/chronic hyperinsulinemia is hypothesized to disrupt the normal acute insulin suppression of adipocyte lipolysis (boxed 7). Increased fatty acid delivery and metabolism in liver promotes gluconeogenesis through allosteric regulation of fatty acid oxidation products such as Acetyl CoA (boxed 4). Thus, under conditions of HFD/obesity, gluconeogenesis is promoted by both directed upregulation and deregulation of Foxo1 and by products of adipose lipolysis, while under normal diet/lean conditions, the direct action of insulin on Foxo1 (boxed 1) is sufficient to suppress gluconeogenesis. Insulin is also required for lipogenesis through an insulin receptor-dependent, Akt-dependent pathway (boxed 8) that activates mTOR1, promoting SREBP1 and stimulates expression of enzymes in the de novo lipogenesis pathway (boxed 9). This model requires Akt to have significant activity, even under HFD and obesity conditions.
Paper: Insulin action and resistance in obesity and type 2 diabetes. Michael P. Czech. Nat Med. 2017 Jul 11;23(7):804-814. PMC6048953, Figure 2
Pathway figure: Insulin action and resistance in obesity and type 2 diabetes
